Pathway figure: Biosynthesis of ergosterol as characterized in yeast
Paper: Potent Anti-Trypanosoma cruzi Activities of Oxidosqualene Cyclase Inhibitors. Frederick S. Buckner, et al. Antimicrob Agents Chemother. 2001 Apr;45(4):1210-1215. PMC90445, F1
Text mining of the figure suggests these Homo sapiens genes: CUZD1, LSS

Caption: Biosynthesis of ergosterol as characterized in yeast. The pathway shows the major intermediates (bold characters) and enzymes by their yeast designations (ERG1, squalene epoxidase; ERG7, oxidosqualene cyclase; ERG11, C14-demethylase). Drug classes that act on selected sites in the pathway are shown in italics.
